Curated chemical-gene interactions, Comparative Toxicogenomics Database
Organism: Rattus norvegicus

Interactions in context:
- the compound binds to and results in decreased activity of TACR2 protein (PMID 9179376, 9219603)

Effects on cell and tissue processes:
- [3-((3,5-bis(trifluoromethyl)phenyl)methyloxy)-2-phenylpiperidine co-treated with the compound] inhibits the reaction [safranal results in increased urinary bladder smooth muscle contraction], in Urinary Bladder (PMID 30636360)

Compound: SR 48968 (MeSH C073839)
